AGTR2: innate immunity interactions
Curated in InnateDB. Organism: Homo sapiens.

ERBB2IP physically interacts with AGTR2 (physical interaction). peptide array, PMID 15123239; unspecified method, PMID 15123239
SNTA1 physically interacts with AGTR2 (physical interaction). peptide array, PMID 15123239; unspecified method, PMID 15123239